Pathway figure: Signaling pathways activated by MSP and RON
Paper: MSP-RON Pathway: Potential Regulator of Inflammation and Innate Immunity. Lingtong Huang, et al. Front Immunol. 2020;11:569082. PMC7577085, F2
Text mining of the figure suggests these Homo sapiens genes: TLR4, TRAK1, TRAF6, GRB2, NLRP3, USF1, CIITA

Caption: Signaling pathways activated by MSP and RON. MSP induces RON dimerization and activates downstream pathways (). In macrophages, the activation of RON inhibits iNOS through the AKT pathway and reduces NO synthesis (). RON activation stimulates SHP expression through the MAPK and AMPK pathways, which can antagonize the TLR4 pathway by inhibiting TRAF6 ubiquitination and preventing NF-κB from entering the nucleus, thus reducing cytokine production (). Besides, increased expression of SHP through activation of the MSP-RON pathway can inhibit NLRP3 inflammasome activation, thereby inhibiting cleavage of pro-IL-1β into activated IL-1β (). MSP-RON activation also inhibits CIITA transcription and, thus, MHC II expression via the MAPK pathway ().
